Vps13a mouse PMID:37714309
GO-CAM causal activity model. Organism: Mus musculus.
Gene products: Vps13a

Activities:
1. activity of Vps13a [PMID 37714309]
   occurs in: corpus striatum [PMID 37714309]
   is causally upstream of or within long-term synaptic depression [PMID 37714309]; microglia differentiation [PMID 37714309]
2. activity of Vps13a [PMID 37714309]
   occurs in: cerebral cortex neuron [PMID 37714309]
   is causally upstream of or within neuron projection arborization [PMID 37714309]
3. activity of Vps13a [PMID 37714309]
   is causally upstream of or within regulation of synaptic plasticity [PMID 37714309]
4. activity of Vps13a [PMID 37714309]
   is causally upstream of or within adult locomotory behavior [PMID 37714309]
5. activity of Vps13a [PMID 37714309]
   is causally upstream of or within protein secretion [PMID 37714309]
6. activity of Vps13a [PMID 37714309]
   is causally upstream of or within exploration behavior [PMID 37714309]
7. activity of Vps13a [PMID 37714309]
   is causally upstream of or within gene expression [PMID 37714309]
8. activity of Vps13a [PMID 37714309]
   is causally upstream of or within nervous system development [PMID 37714309]